T-box(Trp) regulon
Streptococcus mutans UA159, RegPrecise 3

Biological process: Amino acid metabolism
Effector: Trp-tRNA
Regulator family: RF00230
Regulog: T-box(Trp) - Streptococcaceae
Regulator type: RNA regulatory element
Size: 8 genes in 1 operons
Method: comparative genomics reconstruction; positions are relative to the first gene's start codon

Regulated operons:
Operon tyrA-trpE-trpG-trpD-trpC-trpF-trpB-trpA
  Element: CGTAAGAAATAAATT... at -287 (score 82.2)
  tyrA (SMU.531): Chorismate mutase I (EC 5.4.99.5)
  trpE (SMU.532): Anthranilate synthase, aminase component (EC 4.1.3.27) # TrpAa
  trpG (SMU.533): Anthranilate synthase, amidotransferase component (EC 4.1.3.27) @ Para-aminobenzoate synthase, amidotransferase component (EC 2.6.1.85) # TrpAb@PabAb
  trpD (SMU.534): Anthranilate phosphoribosyltransferase (EC 2.4.2.18)
  trpC (SMU.535): Indole-3-glycerol phosphate synthase (EC 4.1.1.48)
  trpF (SMU.536): Phosphoribosylanthranilate isomerase (EC 5.3.1.24)
  trpB (SMU.537): Tryptophan synthase beta chain (EC 4.2.1.20)
  trpA (SMU.538): Tryptophan synthase alpha chain (EC 4.2.1.20)
